A compound

Properties:
- Formula: C16H22N2O14P2
- Exact mass: 528.0546
- Mol weight: 528.30

Reactions:
- dTDP-4-oxo-6-deoxy-D-glucose <=> this compound + H2O (R06428, EC 4.2.1.159)
- this compound <=> dTDP-3,4-dioxo-2,6-dideoxy-D-glucose (R11034, EC 4.2.1.159)

This compound is dTDP-2,6-dideoxy-D-glycero-hex-2-enos-4-ulose.
KEGG compound C11930

Cross-references:
- CAS: 321847-68-1
- PubChem: 14091
- ChEBI: 90167
- NIKKAJI: J2.777.830E
